a holo [PedI polyketide synthase] (cpd48871) in ModelSEED biochemistry

formula C14H26N3O8PR2S, charge 0; SMILES *[NH2+][C@@H](COP(=O)([O-])OCC(C)(C)[C@@H](O)C(=O)NCCC(=O)NCCS)C(*)=O

MetaCyc PedI-PKS

Formed in:
- ATP + Glycine + a holo [PedF polyketide synthase] + a 2-[(2R,5R,6R)-2-hydroxy-5,6-dimethyl-4-methylideneoxan-2-yl]acetyl-[PedI polyketide synthase] <=> PPi + AMP + H+ + a 2-{2-[(2R,5R,6R)-2-hydroxy-5,6-dimethyl-4-methylideneoxan-2-yl]acetamido}acetyl-[PedF polyketide synthase] + a holo [PedI polyketide synthase] (rxn58217)
- ATP + 4 NADPH + 2 S-Adenosyl-L-methionine + Glycine + 5 H+ + 4 a malonyl-[PedD acyl-carrier protein] + a holo [PedF polyketide synthase] + a 2-[(2R,5R,6R)-2-hydroxy-5,6-dimethyl-4-methylideneoxan-2-yl]acetyl-[PedI polyketide synthase] <=> H2O + 4 NADP + 4 CO2 + PPi + AMP + 2 S-Adenosyl-homocysteine + 4 a holo [PedD acyl-carrier protein] + a (3S)-3-hydroxy-4-[(4R,6S)-4-hydroxy-6-({2-[(2R,5R,6R)-2-hydroxy-5,6-dimethyl-4-methylideneoxan-2-yl]acetamido}methyl)-3,3-dimethyloxan-2-yl]butanoyl-[PedF polyketide synthase] + a holo [PedI polyketide synthase] (rxn58336)
Consumed in:
- NADPH + S-Adenosyl-L-methionine + Acetyl-CoA + 2 H+ + 2 a malonyl-[PedD acyl-carrier protein] + a holo [PedI polyketide synthase] <=> NADP + CoA + 2 CO2 + S-Adenosyl-homocysteine + 2 a holo [PedD acyl-carrier protein] + (4S,5R)-5-hydroxy-4-methyl-3-oxohexanoyl-[PedI polyketide synthase] (rxn57822)